Operon: ghoST
Species: Escherichia coli K-12 MG1655
Database: RegulonDB 14.5
Location: 4352584-4353081, forward strand
Promoter sequences: the transcription start is the capital letter

Genes in order:
1. ghoS (b4128): antitoxin of the GhoTS toxin-antitoxin system
2. ghoT (b4559): toxin of the GhoTS toxin-antitoxin system

Transcription units:
- ghoS, ghoT, from promoter ghoSp, start -35 from ghoS, sequence gagcaaaaaaaagaatatctcctatatgagaatcatcaatcggggttaataagttttgcgTccccagagcgtttaatattg. Strong evidence, PMID 22941047.
